Subunit: DEFA3
Organism: Homo sapiens

Complexes listed under this subunit:
DEFA3 x2 [PDB; PDB:1dfn, PDB:2pm5, PDB:1zmi, PDB:2pm4, PDB:1zmk, PDB:1zmh]